Organism: Homo sapiens

Complexes listed under this subunit:
1. [this subunit] x3 [PDB; PDB:8qw0, PDB:8qw2, PDB:1zs6, PDB:8qvy, PDB:8qvz, PDB:8qw3, PDB:8qw1]

Subunit: NME3